ARPC4: pathway-derived functional interactions
Reactome functional interaction network. Organism: Homo sapiens.

- ARPC4 acts on [catalysis, same complex, shared input] ACTB, ACTG1.
- ARPC4 acts on [catalysis] ACTA1, ACTA2, ACTBL2, ACTC1, ACTG2.
- ARPC4 is acted on by [activation, same complex, shared input] ABI1, BRK1, CYFIP2, NCK1, NCKAP1, WASF2, WASL.
- ARPC4 is acted on by [activation] ABI2, GAB1, NCK2, PDGFB, PDGFRB, WASF1.
- ARPC4 is acted on by [catalysis, same complex, shared input] CDC42, MYO10.
- ARPC4 is functionally linked, without direction, to [same complex, shared input] AAK1, ADRB2, AGFG1, AMPH, AP2A1, AP2A2, AP2B1, AP2M1, AP2S1, APOB, AREG, ARRB1, ARRB2, AVP, AVPR2, BAIAP2, BIN1, BTC, CBL, CD3D, CD3G, CD4, CFTR, CHRM2, CLTA, CLTB, CLTC, CLTCL1, CTTN, CYFIP1, DAB2, DNAJC6, DNM2, DVL2, EGF, EGFR, EPGN, EPN1, EPN2, EPS15, EPS15L1, EREG, FNBP1, FNBP1L, FZD4, GAK, GAPVD1, GRB2, HBEGF, HEL-S-275, HGS, HIP1, HIP1R, HSPA8, IGF2R, IL7R, ITSN1, KIAA0319, LDLR, LDLRAP1, LRP2, M6PR, MYH2, MYO1C, NCKAP1L, NCKIPSD, NECAP1, OCRL, PACSIN2, PICALM, RAB5A, RAC1, REPS1, REPS2, RPS27A, SCARB2, SGIP1, SH3GL2, SH3KBP1, SLC18A3, SLC2A8, SNX9, STAM, STAM2, STON2, SYNJ1, SYNJ2, SYT1, SYT2, SYT9, TF, TFRC, TGFA, TGOLN2, TRIP10, UBA52, UBB, UBC, VAMP2, VAMP3, VAMP4, VAMP7, VAMP8, WAS, WIPF1, WIPF2, WIPF3, WNT5A.
- ARPC4 is functionally linked, without direction, to [same complex] ACTR2, ACTR3, ARPC1A, ARPC1B, ARPC2, ARPC3, ARPC5.
- ARPC4 is functionally linked, without direction, to [shared input] CD247, FCGR1A, FCGR2A, FCGR3A, IGHG1, IGHG2, IGHG3, IGHG4, IGHV, IGHV1-2, IGHV1-46, IGHV1-69, IGHV2-5, IGHV2-70, IGHV3-11, IGHV3-13, IGHV3-23, IGHV3-30, IGHV3-33, IGHV3-48, IGHV3-53, IGHV3-7, IGHV3-9, IGHV4-34, IGHV4-39, IGHV4-59, IGHV7-81, IGKC, IGKV1-12, IGKV1-16, IGKV1-17, IGKV1-33, IGKV1-39, IGKV1-5, IGKV1D-12, IGKV1D-16, IGKV2-29, IGKV2-30, IGKV2D-28, IGKV2D-30, IGKV2D-40, IGKV3-11, IGKV3-15, IGKV3-20, IGKV3D-20, IGKV4-1, IGKV5-2, IGLC1, IGLC2, IGLC3, IGLC6, IGLC7, IGLV, IGLV1-40, IGLV1-44, IGLV1-47, IGLV1-51, IGLV2-11, IGLV2-14, IGLV2-23, IGLV2-8, IGLV3-1, IGLV3-19, IGLV3-21, IGLV3-25, IGLV3-27, IGLV6-57, IGLV7-43, V1-11, V1-13, V1-16, V1-20, V1-3, V1-5, V1-7, V1-9, V2-11, V2-15, V2-17, V2-19, V2-8, V3-2, V3-3, V3-4, V4-1, V4-2, V4-6, V5-1, V5-4, V5-6.